SRGAP2-AS1 (Homo sapiens): relations recorded in Comparative Toxicogenomics Database

SRGAP2-AS1 is affected by Lactic Acid [PMID 30851411].